Reaction: 1-acylglycerol (20:5(5Z,8Z,11Z,14Z,17Z)) (MNXM1093336) + H2O (WATER) = (5Z,8Z,11Z,14Z,17Z)-eicosapentaenoate (MNXM727959) + glycerol (MNXM89612)
Not balanced or not checked.
Compounds:
- 1-acylglycerol (20:5(5Z,8Z,11Z,14Z,17Z)) (MNXM1093336; biggM:mag205n3)
- H2O (WATER; mnx:WATER), H2O, charge 0, SMILES [H]O[H]
- (5Z,8Z,11Z,14Z,17Z)-eicosapentaenoate (MNXM727959; chebi:58562), C20H29O2, charge -1, SMILES CC/C=C\C/C=C\C/C=C\C/C=C\C/C=C\CCCC(=O)[O-]
- glycerol (MNXM89612; chebi:17754), C3H8O3, charge 0, SMILES OCC(O)CO

The same reaction in each source database:
- BiGG: Glycerol + H+ + Timnodonic acid C20:5, n-3 = H2O H2O + 1-acylglycerol (20:5(5Z,8Z,11Z,14Z,17Z))

Names: 1-acylglycerol acylhydrolase (20:5(5Z,8Z,11Z,14Z,17Z))

Source identifiers: BiGG MAGAH2055Z8Z11Z14Z17Z_c
MetaNetX MNXR159526
